Pathway: protein lipoylation via endogenous pathway
Organism: Oryza sativa subsp. japonica (Rice)

Class: Protein modification

Sub-pathway: protein N(6)-(lipoyl)lysine from octanoyl-[acyl-carrier-protein]
Step 2 of 2: Lipoyl synthase, mitochondrial, gene LIP1 (Os04g0455800), UniProt Q7XRF1, EC 2.8.1.8
  [[Fe-S] cluster scaffold protein carrying a second [4Fe-4S](2+) cluster] + N(6)-octanoyl-L-lysyl-[protein] + 2 oxidized [2Fe-2S]-[ferredoxin] + 2 S-adenosyl-L-methionine + 4 H(+) = [[Fe-S] cluster scaffold protein] + N(6)-[(R)-dihydrolipoyl]-L-lysyl-[protein] + 4 Fe(3+) + 2 hydrogen sulfide + 2 5'-deoxyadenosine + 2 L-methionine + 2 reduced [2Fe-2S]-[ferredoxin] [RHEA:16585]
  Cofactors: [4Fe-4S] cluster
  Location: Mitochondrion
  Function: Catalyzes the radical-mediated insertion of two sulfur atoms into the C-6 and C-8 positions of the octanoyl moiety bound to the lipoyl domains of lipoate-dependent enzymes, thereby converting the octanoylated domains into lipoylated derivatives.
  Evidence for the pathway: by sequence model
Step 2 of 2: Lipoyl synthase 1, chloroplastic, gene LIP1P-1 (Os01g0769100), UniProt Q5ZAQ2, EC 2.8.1.8
  [[Fe-S] cluster scaffold protein carrying a second [4Fe-4S](2+) cluster] + N(6)-octanoyl-L-lysyl-[protein] + 2 oxidized [2Fe-2S]-[ferredoxin] + 2 S-adenosyl-L-methionine + 4 H(+) = [[Fe-S] cluster scaffold protein] + N(6)-[(R)-dihydrolipoyl]-L-lysyl-[protein] + 4 Fe(3+) + 2 hydrogen sulfide + 2 5'-deoxyadenosine + 2 L-methionine + 2 reduced [2Fe-2S]-[ferredoxin] [RHEA:16585]
  Cofactors: [4Fe-4S] cluster
  Location: Plastid, chloroplast
  Function: Catalyzes the radical-mediated insertion of two sulfur atoms into the C-6 and C-8 positions of the octanoyl moiety bound to the lipoyl domains of lipoate-dependent enzymes, thereby converting the octanoylated domains into lipoylated derivatives.
  Evidence for the pathway: by sequence model
Step 2 of 2: Lipoyl synthase 2, chloroplastic, gene LIP1P-2 (Os05g0511500), UniProt Q6L534, EC 2.8.1.8
  [[Fe-S] cluster scaffold protein carrying a second [4Fe-4S](2+) cluster] + N(6)-octanoyl-L-lysyl-[protein] + 2 oxidized [2Fe-2S]-[ferredoxin] + 2 S-adenosyl-L-methionine + 4 H(+) = [[Fe-S] cluster scaffold protein] + N(6)-[(R)-dihydrolipoyl]-L-lysyl-[protein] + 4 Fe(3+) + 2 hydrogen sulfide + 2 5'-deoxyadenosine + 2 L-methionine + 2 reduced [2Fe-2S]-[ferredoxin] [RHEA:16585]
  Cofactors: [4Fe-4S] cluster
  Location: Plastid, chloroplast
  Evidence for the pathway: by sequence model
